Text mining of the figure suggests these Homo sapiens genes: HEY, JAG1, GJA1, GDF9, BMP15, FIGLA, GJA4, INHBA, RAC1, STAT3, JAG2, ZP3, FOXL2, LFNG, NOBOX, STRA8, FOXI2, DLL1, DLL4, GATA4, CYP11A1, HSD3B1, CYP19A1, STAR

Caption: The Notch pathway has multiple roles during follicle assembly and growth, steroidogenesis, and ovarian vascular development. (A) Bidirectional communication between germ cells and somatic support cells is critical for follicle assembly. In the mammalian ovary, this process appears to be regulated in large part by the modulation of Jag1, and possibly Jag2, transcription in germ cells, which is regulated by NOBOX, STAT3, TRKB, and steroid hormone action. Upregulation of Notch ligand expression in oocytes facilitates interactions with adjacent pregranulosa cells expressing Notch receptor that is supported by growth factors (i.e., GDF9 and BMP15) from the oocyte. Notch signaling between germ cells and somatic pregranulosa cells promotes follicle assembly and has non-cell autonomous roles on oocyte development including the regulation of meiosis and oocyte activation. (B) Notch signaling supports follicular growth and maturation by regulating granulosa cell differentiation, proliferation, and survival. Formation of zona pellucida in oocytes may impede productive Notch signaling between oocytes and granulosa cells; thus, within multi-laminar follicles, continued trans-activing interactions between Notch receptors and ligands likely occur between juxtaposed granulosa cells. The expression of Notch receptors and ligands in these granulosa cells, therefore, must facilitate both bidirectional inductive signaling yet overcome cis-inhibition due to receptor ligand co-expression. Functionally, continued Notch signaling in growing follicles promotes Foxl2 expression, activin action, and has non-cell autonomous effects of oocyte growth and maturation. (C) Steroid production in luteal cells is modulated by Notch signaling through transcriptional regulation of enzymes involved in steroid biosynthesis. Bidirectional inductive signaling and cis-inhibitory mechanisms likely coordinate these processes. Notch signaling also functions of prevent luteolysis by regulating the expression of the anti-apoptotic factor BCL-xL and the pro-survival factor p-AKT. (D) Notch signaling, mediated predominately through the actions of Notch1, 3, and 4, regulates bFGF-induced VEGF-mediated angiogenesis and the differentiation and activity of endothelial tips cells that express DLL4. These events modulate neovascularization and vascular density to support follicle growth and progesterone (P4) production. (A–C) The schematic representations of cells used in these figures were spatially separated for clarity.
Paper: The role of Notch signaling in the mammalian ovary. Dallas A. Vanorny, et al. Reproduction. ;153(6):R187-R204. PMC5512555, Figure 3
Pathway figure: Notch signaling in the mammalian ovary
